heme o synthase
Rhea reaction RHEA:28070 (part 2 of 2)

- Mycobacterium ulcerans (strain Agy99): ctaB, Protoheme IX farnesyltransferase (A0PPP7; by sequence model)
- Mycobacteroides abscessus (strain ATCC 19977 / DSM 44196 / CCUG 20993 / CIP 104536 / JCM 13569 / NCTC 13031 / TMC 1543 / L948) (Mycobacterium abscessus): ctaB, Protoheme IX farnesyltransferase (B1MC66; by sequence model)
- Mycolicibacterium gilvum (strain PYR-GCK) (Mycobacterium gilvum (strain PYR-GCK)): ctaB, Protoheme IX farnesyltransferase (A4TC38; by sequence model)
- Mycolicibacterium paratuberculosis (strain ATCC BAA-968 / K-10) (Mycobacterium paratuberculosis): ctaB, Protoheme IX farnesyltransferase (Q741B3; by sequence model)
- Mycolicibacterium smegmatis (strain ATCC 700084 / mc(2)155) (Mycobacterium smegmatis): ctaB, Protoheme IX farnesyltransferase (A0QWY2; by sequence model)
- Mycolicibacterium vanbaalenii (strain DSM 7251 / JCM 13017 / BCRC 16820 / KCTC 9966 / NRRL B-24157 / PYR-1) (Mycobacterium vanbaalenii): ctaB, Protoheme IX farnesyltransferase (A1T8M8; by sequence model)
- Myxococcus xanthus (strain DK1622): ctaB, Protoheme IX farnesyltransferase (Q1D1K4; by sequence model)
- Natronomonas pharaonis (strain ATCC 35678 / DSM 2160 / CIP 103997 / JCM 8858 / NBRC 14720 / NCIMB 2260 / Gabara) (Halobacterium pharaonis): ctaB2, Protoheme IX farnesyltransferase 2 (Q3INR7); ctaB1, Protoheme IX farnesyltransferase 1 (Q3IRC9)
- Nitratidesulfovibrio vulgaris (strain ATCC 29579 / DSM 644 / CCUG 34227 / NCIMB 8303 / VKM B-1760 / Hildenborough) (Desulfovibrio vulgaris): ctaB, Protoheme IX farnesyltransferase (Q72B27; by sequence model)
- Nitratidesulfovibrio vulgaris (strain DP4) (Desulfovibrio vulgaris): ctaB, Protoheme IX farnesyltransferase (A1VD51; by sequence model)
- Nitrobacter hamburgensis (strain DSM 10229 / NCIMB 13809 / X14): ctaB1, Protoheme IX farnesyltransferase (Q1QHV7; by sequence model)
- Nitrobacter winogradskyi (strain ATCC 25391 / DSM 10237 / CIP 104748 / NCIMB 11846 / Nb-255): ctaB2, Protoheme IX farnesyltransferase 2 (Q3SUL3; by sequence model); ctaB1, Protoheme IX farnesyltransferase 1 (Q3SW48; by sequence model)
- Nitrosococcus oceani (strain ATCC 19707 / BCRC 17464 / JCM 30415 / NCIMB 11848 / C-107): cyoE, Protoheme IX farnesyltransferase (Q3J6R6; by sequence model)
- Nitrosomonas europaea (strain ATCC 19718 / CIP 103999 / KCTC 2705 / NBRC 14298): ctaB, Protoheme IX farnesyltransferase (Q82VQ6; by sequence model)
- Nitrosomonas eutropha (strain DSM 101675 / C91 / Nm57): ctaB, Protoheme IX farnesyltransferase (Q0ADH9; by sequence model)
- Nitrosospira multiformis (strain ATCC 25196 / NCIMB 11849 / C 71): ctaB, Protoheme IX farnesyltransferase (Q2YCM2; by sequence model)
- Nocardia farcinica (strain IFM 10152): ctaB, Protoheme IX farnesyltransferase (Q5YTS1; by sequence model)
- Nocardioides sp. (strain ATCC BAA-499 / JS614): ctaB, Protoheme IX farnesyltransferase (A1SJR1; by sequence model)
- Nostoc sp. (strain PCC 7120 / SAG 25.82 / UTEX 2576): ctaB, Protoheme IX farnesyltransferase (Q8YYA3; by sequence model)
- Novosphingobium aromaticivorans (strain ATCC 700278 / DSM 12444 / CCUG 56034 / CIP 105152 / NBRC 16084 / F199): ctaB, Protoheme IX farnesyltransferase (Q2G9W3; by sequence model)
- Oceanobacillus iheyensis (strain DSM 14371 / CIP 107618 / JCM 11309 / KCTC 3954 / HTE831): ctaB, Protoheme IX farnesyltransferase (Q8CXI8; by sequence model)
- Oleidesulfovibrio alaskensis (strain ATCC BAA-1058 / DSM 17464 / G20) (Desulfovibrio alaskensis): ctaB, Protoheme IX farnesyltransferase (Q310M2; by sequence model)
- Opitutus terrae (strain DSM 11246 / JCM 15787 / PB90-1): ctaB, Protoheme IX farnesyltransferase (B1ZMT0; by sequence model)
- Orientia tsutsugamushi (strain Boryong) (Rickettsia tsutsugamushi): ctaB, Protoheme IX farnesyltransferase (A5CF31; by sequence model)
- Orientia tsutsugamushi (strain Ikeda) (Rickettsia tsutsugamushi): ctaB, Protoheme IX farnesyltransferase (B3CTF6; by sequence model)
- Paenarthrobacter aurescens (strain TC1): ctaB, Protoheme IX farnesyltransferase (A1R6I0; by sequence model)
- Paraburkholderia xenovorans (strain LB400): ctaB, Protoheme IX farnesyltransferase (Q146A1; by sequence model)
- Paracidovorax citrulli (strain AAC00-1) (Acidovorax citrulli): ctaB, Protoheme IX farnesyltransferase (A1TU04; by sequence model)
- Paracoccus denitrificans: ctaB, Protoheme IX farnesyltransferase (P08301; by sequence model)
- Paracoccus denitrificans (strain Pd 1222): ctaB, Protoheme IX farnesyltransferase (A1BA40; by sequence model)
- Parafrankia sp. (strain EAN1pec): ctaB, Protoheme IX farnesyltransferase (A8KYS6; by sequence model)
- Paramagnetospirillum magneticum (strain ATCC 700264 / AMB-1) (Magnetospirillum magneticum): ctaB2, Protoheme IX farnesyltransferase 2 (Q2W548; by sequence model); ctaB1, Protoheme IX farnesyltransferase 1 (Q2W9D1; by sequence model)
- Parasynechococcus marenigrum (strain WH8102): ctaB, Protoheme IX farnesyltransferase (Q7U550; by sequence model)
- Parvibaculum lavamentivorans (strain DS-1 / DSM 13023 / NCIMB 13966): ctaB, Protoheme IX farnesyltransferase (A7HQW1; by sequence model)
- Pectobacterium atrosepticum (strain SCRI 1043 / ATCC BAA-672) (Erwinia carotovora subsp. atroseptica): cyoE, Protoheme IX farnesyltransferase (Q6D836; by sequence model)
- Pectobacterium carotovorum subsp. carotovorum (strain PC1): cyoE, Protoheme IX farnesyltransferase (C6DB46; by sequence model)
- Pelagibacter ubique (strain HTCC1062): ctaB, Protoheme IX farnesyltransferase (Q4FPD2; by sequence model)
- Photobacterium profundum (strain SS9): cyoE, Protoheme IX farnesyltransferase (Q6LVR2; by sequence model)
- Photorhabdus laumondii subsp. laumondii (strain DSM 15139 / CIP 105565 / TT01) (Photorhabdus luminescens subsp. laumondii): cyoE, Protoheme IX farnesyltransferase (Q7N0K3; by sequence model)
- Picosynechococcus sp. (strain ATCC 27264 / PCC 7002 / PR-6) (Agmenellum quadruplicatum): ctaB, Protoheme IX farnesyltransferase (B1XKB3; by sequence model)
- Picrophilus torridus (strain ATCC 700027 / DSM 9790 / JCM 10055 / NBRC 100828 / KAW 2/3): ctaB2, Protoheme IX farnesyltransferase 2 (Q6KZG0; by sequence model); ctaB1, Protoheme IX farnesyltransferase 1 (Q6L147; by sequence model)
- Polaromonas naphthalenivorans (strain CJ2): ctaB, Protoheme IX farnesyltransferase (A1VKM6; by sequence model)
- Polaromonas sp. (strain JS666 / ATCC BAA-500): ctaB, Protoheme IX farnesyltransferase (Q12E37; by sequence model)
- Polynucleobacter asymbioticus (strain DSM 18221 / CIP 109841 / QLW-P1DMWA-1) (Polynucleobacter necessarius subsp. asymbioticus): ctaB, Protoheme IX farnesyltransferase (A4T079; by sequence model)
- Polynucleobacter necessarius subsp. necessarius (strain STIR1): ctaB, Protoheme IX farnesyltransferase (B1XS75; by sequence model)
- Pongo abelii (Sumatran orangutan) (Pongo pygmaeus abelii): COX10, Protoheme IX farnesyltransferase, mitochondrial (Q5R460; by similarity)
- Prochlorococcus marinus (strain AS9601): ctaB, Protoheme IX farnesyltransferase (A2BPT0; by sequence model)
- Prochlorococcus marinus (strain MIT 9215): ctaB, Protoheme IX farnesyltransferase (A8G3G2; by sequence model)
- Prochlorococcus marinus (strain MIT 9301): ctaB, Protoheme IX farnesyltransferase (A3PBH0; by sequence model)
- Prochlorococcus marinus (strain MIT 9303): ctaB, Protoheme IX farnesyltransferase (A2C7D7; by sequence model)
- Prochlorococcus marinus (strain MIT 9312): ctaB, Protoheme IX farnesyltransferase (Q31C87; by sequence model)
- Prochlorococcus marinus (strain MIT 9313): ctaB, Protoheme IX farnesyltransferase (Q7V638; by sequence model)
- Prochlorococcus marinus (strain MIT 9515): ctaB, Protoheme IX farnesyltransferase (A2BVA8; by sequence model)
- Prochlorococcus marinus (strain NATL1A): ctaB, Protoheme IX farnesyltransferase (A2C0Q4; by sequence model)
- Prochlorococcus marinus (strain NATL2A): ctaB, Protoheme IX farnesyltransferase (Q46GX1; by sequence model)
- Prochlorococcus marinus (strain SARG / CCMP1375 / SS120): ctaB, Protoheme IX farnesyltransferase (Q7VDD5; by sequence model)
- Prochlorococcus marinus subsp. pastoris (strain CCMP1986 / NIES-2087 / MED4): ctaB, Protoheme IX farnesyltransferase (Q7V2M7; by sequence model)
- Protochlamydia amoebophila (strain UWE25): ctaB, Protoheme IX farnesyltransferase (Q6MBY2; by sequence model)
- Pseudarthrobacter chlorophenolicus (strain ATCC 700700 / DSM 12829 / CIP 107037 / JCM 12360 / KCTC 9906 / NCIMB 13794 / A6) (Arthrobacter chlorophenolicus): ctaB, Protoheme IX farnesyltransferase (B8H7N5; by sequence model)
- Pseudoalteromonas atlantica (strain T6c / ATCC BAA-1087): cyoE2, Protoheme IX farnesyltransferase 2 (Q15N01; by sequence model); cyoE1, Protoheme IX farnesyltransferase 1 (Q15WB8; by sequence model)
- Pseudoalteromonas translucida (strain TAC 125): cyoE1, Protoheme IX farnesyltransferase 1 (Q3IHM5; by sequence model); cyoE2, Protoheme IX farnesyltransferase 2 (Q3IJQ0; by sequence model)
- Pseudomonas aeruginosa (strain ATCC 15692 / DSM 22644 / CIP 104116 / JCM 14847 / LMG 12228 / 1C / PRS 101 / PAO1): cyoE2, Protoheme IX farnesyltransferase 2 (Q9I423; by sequence model); cyoE1, Protoheme IX farnesyltransferase 1 (Q9I719; by sequence model)
- Pseudomonas aeruginosa (strain UCBPP-PA14): cyoE2, Protoheme IX farnesyltransferase 2 (Q02JG2; by sequence model); cyoE1, Protoheme IX farnesyltransferase 1 (Q02UW5; by sequence model)
- Pseudomonas entomophila (strain DSM 28517 / CCUG 61470 / CECT 7985 / L48): cyoE2, Protoheme IX farnesyltransferase 2 (Q1IEP0; by sequence model); cyoE1, Protoheme IX farnesyltransferase 1 (Q1IGZ4; by sequence model)
- Pseudomonas fluorescens (strain ATCC BAA-477 / NRRL B-23932 / Pf-5): cyoE2, Protoheme IX farnesyltransferase 2 (Q4K6M1; by sequence model); cyoE1, Protoheme IX farnesyltransferase 1 (Q4KKL2; by sequence model)
- Pseudomonas fluorescens (strain Pf0-1): cyoE2, Protoheme IX farnesyltransferase 2 (Q3K773; by sequence model); cyoE1, Protoheme IX farnesyltransferase 1 (Q3KK91; by sequence model)
- Pseudomonas paraeruginosa (strain DSM 24068 / PA7) (Pseudomonas aeruginosa (strain PA7)): cyoE1, Protoheme IX farnesyltransferase 1 (A6UXP9; by sequence model); cyoE2, Protoheme IX farnesyltransferase 2 (A6V8N8; by sequence model)
- Pseudomonas putida (Arthrobacter siderocapsulatus): cyoE, Protoheme IX farnesyltransferase (Q9WWR5)
- Pseudomonas putida (strain ATCC 47054 / DSM 6125 / CFBP 8728 / NCIMB 11950 / KT2440): cyoE2, Protoheme IX farnesyltransferase 2 (Q88PN3; by sequence model); cyoE1, Protoheme IX farnesyltransferase 1 (Q88RL9; by sequence model)
- Pseudomonas putida (strain ATCC 700007 / DSM 6899 / JCM 31910 / BCRC 17059 / LMG 24140 / F1): cyoE1, Protoheme IX farnesyltransferase 1 (A5VWP2; by sequence model); cyoE2, Protoheme IX farnesyltransferase 2 (A5VYP1; by sequence model)
- Pseudomonas putida (strain GB-1): cyoE1, Protoheme IX farnesyltransferase 1 (B0KFZ0; by sequence model); cyoE2, Protoheme IX farnesyltransferase 2 (B0KPE4; by sequence model)
- Pseudomonas putida (strain W619): cyoE1, Protoheme IX farnesyltransferase 1 (B1J467; by sequence model); cyoE2, Protoheme IX farnesyltransferase 2 (B1JDU9; by sequence model)
- Pseudomonas savastanoi pv. phaseolicola (strain 1448A / Race 6) (Pseudomonas syringae pv. phaseolicola (strain 1448A / Race 6)): cyoE, Protoheme IX farnesyltransferase (Q48M92; by sequence model)
- Pseudomonas syringae pv. syringae (strain B728a): cyoE, Protoheme IX farnesyltransferase (Q4ZXC3; by sequence model)
- Pseudomonas syringae pv. tomato (strain ATCC BAA-871 / DC3000): cyoE, Protoheme IX farnesyltransferase (Q887G7; by sequence model)
- Psychromonas ingrahamii (strain DSM 17664 / CCUG 51855 / 37): cyoE, Protoheme IX farnesyltransferase (A1SY55; by sequence model)
- Pyricularia oryzae (strain 70-15 / ATCC MYA-4617 / FGSC 8958) (Rice blast fungus) (Magnaporthe oryzae): COX10, Protoheme IX farnesyltransferase, mitochondrial (P0C150; by similarity)
- Pyrobaculum aerophilum (strain ATCC 51768 / DSM 7523 / JCM 9630 / CIP 104966 / NBRC 100827 / IM2): ctaB2, Protoheme IX farnesyltransferase 2 (Q8ZST3; by sequence model); ctaB1, Protoheme IX farnesyltransferase 1 (Q8ZXD4; by sequence model)
- Pyrobaculum arsenaticum (strain DSM 13514 / JCM 11321 / PZ6): ctaB, Protoheme IX farnesyltransferase (A4WIG5; by sequence model)
- Pyrobaculum calidifontis (strain DSM 21063 / JCM 11548 / VA1): ctaB1, Protoheme IX farnesyltransferase 1 (A3MXH2; by sequence model); ctaB2, Protoheme IX farnesyltransferase 2 (A3MXJ5; by sequence model)
- Pyrobaculum islandicum (strain DSM 4184 / JCM 9189 / GEO3): ctaB, Protoheme IX farnesyltransferase (A1RRA6; by sequence model)
- Pyrobaculum neutrophilum (strain DSM 2338 / JCM 9278 / NBRC 100436 / V24Sta) (Thermoproteus neutrophilus): ctaB, Protoheme IX farnesyltransferase (B1YB28; by sequence model)
- Ralstonia nicotianae (strain ATCC BAA-1114 / GMI1000) (Ralstonia solanacearum): ctaB, Protoheme IX farnesyltransferase (Q8Y2G4; by sequence model)
- Renibacterium salmoninarum (strain ATCC 33209 / DSM 20767 / JCM 11484 / NBRC 15589 / NCIMB 2235): ctaB, Protoheme IX farnesyltransferase (A9WT38; by sequence model)
- Rhizobium etli (strain ATCC 51251 / DSM 11541 / JCM 21823 / NBRC 15573 / CFN 42): ctaB, Protoheme IX farnesyltransferase (Q2KBM1; by sequence model)
- Rhizobium etli (strain CIAT 652): ctaB, Protoheme IX farnesyltransferase (B3PSB2; by sequence model)
- Rhizobium johnstonii (strain DSM 114642 / LMG 32736 / 3841) (Rhizobium leguminosarum bv. viciae): ctaB, Protoheme IX farnesyltransferase (Q1MKI5; by sequence model)
- Rhizobium leguminosarum bv. trifolii (strain WSM2304): ctaB, Protoheme IX farnesyltransferase (B5ZSV2; by sequence model)
- Rhizobium meliloti (strain 1021) (Ensifer meliloti) (Sinorhizobium meliloti): ctaB, Protoheme IX farnesyltransferase (Q92RG8; by sequence model)
- Rhizobium rhizogenes (strain K84 / ATCC BAA-868) (Agrobacterium radiobacter): ctaB, Protoheme IX farnesyltransferase (B9JAP1; by sequence model)
- Rhizorhabdus wittichii (strain DSM 6014 / CCUG 31198 / JCM 15750 / NBRC 105917 / EY 4224 / RW1) (Sphingomonas wittichii): ctaB, Protoheme IX farnesyltransferase (A5VD56; by sequence model)
- Rhodococcus jostii (strain RHA1): ctaB, Protoheme IX farnesyltransferase (Q0S0I5; by sequence model)
- Rhodopirellula baltica (strain DSM 10527 / NCIMB 13988 / SH1): ctaB, Protoheme IX farnesyltransferase (Q7UJF4; by sequence model)
- Rhodopseudomonas palustris (strain ATCC BAA-98 / CGA009): ctaB, Protoheme IX farnesyltransferase (Q6NBJ5; by sequence model)
- Rhodopseudomonas palustris (strain BisA53): ctaB, Protoheme IX farnesyltransferase (Q07HB2; by sequence model)
- Rhodopseudomonas palustris (strain BisB18): ctaB, Protoheme IX farnesyltransferase (Q20X25; by sequence model)
- Rhodopseudomonas palustris (strain BisB5): ctaB, Protoheme IX farnesyltransferase (Q13CY5; by sequence model)
- Rhodopseudomonas palustris (strain HaA2): ctaB, Protoheme IX farnesyltransferase (Q2IR91; by sequence model)
- Rickettsia africae (strain ESF-5): ctaB, Protoheme IX farnesyltransferase (C3PN58; by sequence model)
- Rickettsia akari (strain Hartford): ctaB, Protoheme IX farnesyltransferase (A8GN36; by sequence model)
- Rickettsia bellii (strain OSU 85-389): ctaB, Protoheme IX farnesyltransferase (A8GVN8; by sequence model)
- Rickettsia bellii (strain RML369-C): ctaB, Protoheme IX farnesyltransferase (Q1RI93; by sequence model)
- Rickettsia canadensis (strain McKiel): ctaB, Protoheme IX farnesyltransferase (A8EZ97; by sequence model)
- Rickettsia conorii (strain ATCC VR-613 / Malish 7): ctaB, Protoheme IX farnesyltransferase (Q92IF1; by sequence model)
- Rickettsia felis (strain ATCC VR-1525 / URRWXCal2) (Rickettsia azadi): ctaB, Protoheme IX farnesyltransferase (Q4UM22; by sequence model)
- Rickettsia massiliae (strain Mtu5): ctaB, Protoheme IX farnesyltransferase (A8F1B6; by sequence model)
- Rickettsia peacockii (strain Rustic): ctaB, Protoheme IX farnesyltransferase (C4K2Q8; by sequence model)
- Rickettsia prowazekii (strain Madrid E): ctaB, Protoheme IX farnesyltransferase (Q9ZDI2; by sequence model)
- Rickettsia rickettsii (strain Iowa): ctaB, Protoheme IX farnesyltransferase (B0BX58; by sequence model)
- Rickettsia rickettsii (strain Sheila Smith): ctaB, Protoheme IX farnesyltransferase (A8GRQ1; by sequence model)
- Rippkaea orientalis (strain PCC 8801 / RF-1) (Cyanothece sp. (strain PCC 8801)): ctaB, Protoheme IX farnesyltransferase (B7K336; by sequence model)
- Roseiflexus castenholzii (strain DSM 13941 / HLO8): ctaB, Protoheme IX farnesyltransferase (A7NRY4)
- Roseiflexus sp. (strain RS-1): ctaB, Protoheme IX farnesyltransferase (A5UPV7)
- Roseobacter denitrificans (strain ATCC 33942 / OCh 114) (Erythrobacter sp. (strain OCh 114)) (Roseobacter denitrificans): ctaB, Protoheme IX farnesyltransferase (Q167W1; by sequence model)
- Ruegeria pomeroyi (strain ATCC 700808 / DSM 15171 / DSS-3) (Silicibacter pomeroyi): ctaB, Protoheme IX farnesyltransferase (Q5LNX8; by sequence model)
- Ruegeria sp. (strain TM1040) (Silicibacter sp.): ctaB, Protoheme IX farnesyltransferase (Q1GE49; by sequence model)
- Ruthia magnifica subsp. Calyptogena magnifica: cyoE, Protoheme IX farnesyltransferase (A1AV76; by sequence model)
- Saccharolobus islandicus (strain L.S.2.15 / Lassen #1) (Sulfolobus islandicus): ctaB, Protoheme IX farnesyltransferase (C3MQD0; by sequence model)
- Saccharolobus islandicus (strain M.14.25 / Kamchatka #1) (Sulfolobus islandicus): ctaB, Protoheme IX farnesyltransferase (C3MW09; by sequence model)
- Saccharolobus islandicus (strain M.16.27) (Sulfolobus islandicus): ctaB, Protoheme IX farnesyltransferase (C3N652; by sequence model)
- Saccharolobus islandicus (strain M.16.4 / Kamchatka #3) (Sulfolobus islandicus): ctaB, Protoheme IX farnesyltransferase (C4KHL5; by sequence model)
- Saccharolobus islandicus (strain Y.G.57.14 / Yellowstone #1) (Sulfolobus islandicus): ctaB, Protoheme IX farnesyltransferase (C3NEK7; by sequence model)
- Saccharolobus islandicus (strain Y.N.15.51 / Yellowstone #2) (Sulfolobus islandicus): ctaB, Protoheme IX farnesyltransferase (C3NH36; by sequence model)
- Saccharolobus solfataricus (strain ATCC 35092 / DSM 1617 / JCM 11322 / P2) (Sulfolobus solfataricus): ctaB, Protoheme IX farnesyltransferase (Q9UX46; by sequence model)
- Saccharomyces cerevisiae (strain ATCC 204508 / S288c) (Baker's yeast): COX10, Protoheme IX farnesyltransferase, mitochondrial (P21592; curator inference; PMID:19841065, PMID:8118433)
- Saccharophagus degradans (strain 2-40 / ATCC 43961 / DSM 17024): cyoE, Protoheme IX farnesyltransferase (Q21PS1; by sequence model)
- Saccharopolyspora erythraea (strain ATCC 11635 / DSM 40517 / JCM 4748 / NBRC 13426 / NCIMB 8594 / NRRL 2338): ctaB1, Protoheme IX farnesyltransferase 1 (A4F9B0; by sequence model); ctaB2, Protoheme IX farnesyltransferase 2 (A4FBP2; by sequence model)
- Salinibacter ruber (strain DSM 13855 / M31): ctaB, Protoheme IX farnesyltransferase (Q2S012; by sequence model)
- Salinispora arenicola (strain CNS-205): ctaB, Protoheme IX farnesyltransferase (A8LW09; by sequence model)
- Salinispora tropica (strain ATCC BAA-916 / DSM 44818 / JCM 13857 / NBRC 105044 / CNB-440): ctaB, Protoheme IX farnesyltransferase (A4X9F8; by sequence model)
- Salmonella arizonae (strain ATCC BAA-731 / CDC346-86 / RSK2980): cyoE, Protoheme IX farnesyltransferase (A9MM32; by sequence model)
- Salmonella choleraesuis (strain SC-B67): cyoE, Protoheme IX farnesyltransferase (Q57SC4; by sequence model)
- Salmonella paratyphi A (strain ATCC 9150 / SARB42): cyoE, Protoheme IX farnesyltransferase (Q5PFP5; by sequence model)
- Salmonella paratyphi B (strain ATCC BAA-1250 / SPB7): cyoE, Protoheme IX farnesyltransferase (A9MWZ0; by sequence model)
- Salmonella typhi: cyoE, Protoheme IX farnesyltransferase (Q8Z8V5; by sequence model)
- Salmonella typhimurium (strain LT2 / SGSC1412 / ATCC 700720): cyoE, Protoheme IX farnesyltransferase (Q8ZRC4; by sequence model)
- Schizosaccharomyces pombe (strain 972 / ATCC 24843) (Fission yeast): cox10, Protoheme IX farnesyltransferase, mitochondrial (Q9Y7Y4; by similarity)
- Serratia proteamaculans (strain 568): cyoE, Protoheme IX farnesyltransferase (A8GAQ0; by sequence model)
- Shewanella amazonensis (strain ATCC BAA-1098 / SB2B): cyoE, Protoheme IX farnesyltransferase (A1SBD7; by sequence model)
- Shewanella baltica (strain OS155 / ATCC BAA-1091): cyoE, Protoheme IX farnesyltransferase (A3CYW8; by sequence model)
- Shewanella baltica (strain OS185): cyoE1, Protoheme IX farnesyltransferase 1 (A6WU15; by sequence model); cyoE2, Protoheme IX farnesyltransferase 2 (A6WU49; by sequence model)
- Shewanella baltica (strain OS195): cyoE1, Protoheme IX farnesyltransferase 1 (A9KUX8; by sequence model); cyoE2, Protoheme IX farnesyltransferase 2 (A9KV13; by sequence model)
- Shewanella denitrificans (strain OS217 / ATCC BAA-1090 / DSM 15013): cyoE, Protoheme IX farnesyltransferase (Q12IC7; by sequence model)
- Shewanella frigidimarina (strain NCIMB 400): cyoE2, Protoheme IX farnesyltransferase 2 (Q089F2; by sequence model); cyoE1, Protoheme IX farnesyltransferase 1 (Q089I2; by sequence model)
- Shewanella halifaxensis (strain HAW-EB4): cyoE, Protoheme IX farnesyltransferase (B0TNS4; by sequence model)
- Shewanella loihica (strain ATCC BAA-1088 / PV-4): cyoE1, Protoheme IX farnesyltransferase 1 (A3Q941; by sequence model); cyoE2, Protoheme IX farnesyltransferase 2 (A3Q9U4; by sequence model)
- Shewanella oneidensis (strain ATCC 700550 / JCM 31522 / CIP 106686 / LMG 19005 / NCIMB 14063 / MR-1): cyoE, Protoheme IX farnesyltransferase (Q8E8P7; by sequence model)
- Shewanella pealeana (strain ATCC 700345 / ANG-SQ1): cyoE, Protoheme IX farnesyltransferase (A8H9S9; by sequence model)
- Shewanella putrefaciens (strain CN-32 / ATCC BAA-453): cyoE1, Protoheme IX farnesyltransferase 1 (A4YC13; by sequence model); cyoE2, Protoheme IX farnesyltransferase 2 (A4YC85; by sequence model)
- Shewanella sediminis (strain HAW-EB3): cyoE, Protoheme IX farnesyltransferase (A8FPN0; by sequence model)
- Shewanella sp. (strain ANA-3): cyoE1, Protoheme IX farnesyltransferase 1 (A0L2E7; by sequence model); cyoE2, Protoheme IX farnesyltransferase 2 (A0L2I3; by sequence model)
- Shewanella sp. (strain MR-4): cyoE2, Protoheme IX farnesyltransferase 2 (Q0HDH7; by sequence model); cyoE1, Protoheme IX farnesyltransferase 1 (Q0HDK5; by sequence model)
- Shewanella sp. (strain MR-7): cyoE2, Protoheme IX farnesyltransferase 2 (Q0HPR0; by sequence model); cyoE1, Protoheme IX farnesyltransferase 1 (Q0HPV6; by sequence model)
- Shewanella sp. (strain W3-18-1): cyoE1, Protoheme IX farnesyltransferase 1 (A1RE49; by sequence model); cyoE2, Protoheme IX farnesyltransferase 2 (A1RE84; by sequence model)
- Shewanella woodyi (strain ATCC 51908 / MS32): cyoE1, Protoheme IX farnesyltransferase 1 (B1KM58; by sequence model); cyoE2, Protoheme IX farnesyltransferase 2 (B1KQ72; by sequence model)
- Shigella boydii serotype 4 (strain Sb227): cyoE, Protoheme IX farnesyltransferase (Q325H3; by sequence model)
- Shigella flexneri: cyoE, Protoheme IX farnesyltransferase (Q83SF7; by sequence model)
- Shigella sonnei (strain Ss046): cyoE, Protoheme IX farnesyltransferase (Q3Z4X5; by sequence model)
- Shouchella clausii (strain KSM-K16) (Alkalihalobacillus clausii): ctaB, Protoheme IX farnesyltransferase (Q5WDX4; by sequence model)
- Sinorhizobium fredii (strain NBRC 101917 / NGR234): ctaB, Protoheme IX farnesyltransferase (C3MHJ3; by sequence model)
- Sinorhizobium medicae (strain WSM419) (Ensifer medicae): ctaB, Protoheme IX farnesyltransferase (A6U6U6; by sequence model)
- Sodalis glossinidius (strain morsitans): cyoE, Protoheme IX farnesyltransferase (Q2NV87; by sequence model)
- Solibacter usitatus (strain Ellin6076): ctaB, Protoheme IX farnesyltransferase (Q01YC2; by sequence model)
- Sorangium cellulosum (strain So ce56) (Polyangium cellulosum (strain So ce56)): ctaB, Protoheme IX farnesyltransferase (A9GEU3; by sequence model)
- Sphingopyxis alaskensis (strain DSM 13593 / LMG 18877 / RB2256) (Sphingomonas alaskensis): ctaB, Protoheme IX farnesyltransferase (Q1GTA5; by sequence model)
- Staphylococcus aureus (strain COL): ctaB, Protoheme IX farnesyltransferase (Q5HGW8; by sequence model)
- Staphylococcus aureus (strain JH1): ctaB, Protoheme IX farnesyltransferase (A6U0T4; by sequence model)
- Staphylococcus aureus (strain JH9): ctaB, Protoheme IX farnesyltransferase (A5IS03; by sequence model)
- Staphylococcus aureus (strain MRSA252): ctaB, Protoheme IX farnesyltransferase (Q6GHW9; by sequence model)
- Staphylococcus aureus (strain MSSA476): ctaB, Protoheme IX farnesyltransferase (Q6GA98; by sequence model)
- Staphylococcus aureus (strain MW2): ctaB, Protoheme IX farnesyltransferase (Q8NX68; by sequence model)
- Staphylococcus aureus (strain Mu3 / ATCC 700698): ctaB, Protoheme IX farnesyltransferase (A7X128; by sequence model)
- Staphylococcus aureus (strain Mu50 / ATCC 700699): ctaB, Protoheme IX farnesyltransferase (Q99UY7; by sequence model)
- Staphylococcus aureus (strain N315): ctaB, Protoheme IX farnesyltransferase (Q7A664; by sequence model)
- Staphylococcus aureus (strain NCTC 8325 / PS 47): ctaB, Protoheme IX farnesyltransferase (Q2G2B9; by sequence model)
- Staphylococcus aureus (strain Newman): ctaB, Protoheme IX farnesyltransferase (A6QFX1; by sequence model)
- Staphylococcus aureus (strain USA300 / TCH1516): ctaB, Protoheme IX farnesyltransferase (A8Z1Q1; by sequence model)
- Staphylococcus aureus (strain USA300): ctaB, Protoheme IX farnesyltransferase (Q2FHW4; by sequence model)
- Staphylococcus aureus (strain bovine RF122 / ET3-1): ctaB, Protoheme IX farnesyltransferase (Q2YX83; by sequence model)
- Staphylococcus carnosus (strain TM300): ctaB, Protoheme IX farnesyltransferase (B9DPV9; by sequence model)
- Staphylococcus epidermidis (strain ATCC 12228 / FDA PCI 1200): ctaB, Protoheme IX farnesyltransferase (Q8CPM1; by sequence model)
- Staphylococcus epidermidis (strain ATCC 35984 / DSM 28319 / BCRC 17069 / CCUG 31568 / BM 3577 / RP62A): ctaB, Protoheme IX farnesyltransferase (Q5HQ51; by sequence model)
- Staphylococcus haemolyticus (strain JCSC1435): ctaB, Protoheme IX farnesyltransferase (Q4L5D0; by sequence model)
- Staphylococcus saprophyticus subsp. saprophyticus (strain ATCC 15305 / DSM 20229 / NCIMB 8711 / NCTC 7292 / S-41): ctaB, Protoheme IX farnesyltransferase (Q49WP1; by sequence model)
- Stenotrophomonas maltophilia (strain R551-3): cyoE, Protoheme IX farnesyltransferase (B4SHI1; by sequence model)
- Streptomyces avermitilis (strain ATCC 31267 / DSM 46492 / JCM 5070 / NBRC 14893 / NCIMB 12804 / NRRL 8165 / MA-4680): ctaB, Protoheme IX farnesyltransferase (Q829U3; by sequence model)
- Streptomyces coelicolor (strain ATCC BAA-471 / A3(2) / M145): ctaB, Protoheme IX farnesyltransferase (Q9XAC2; by sequence model)
- Streptomyces griseus subsp. griseus (strain JCM 4626 / CBS 651.72 / NBRC 13350 / KCC S-0626 / ISP 5235): ctaB, Protoheme IX farnesyltransferase (B1W108; by sequence model)
- Stutzerimonas stutzeri (strain A1501) (Pseudomonas stutzeri): cyoE, Protoheme IX farnesyltransferase (A4VS42; by sequence model)
- Sulfolobus acidocaldarius (strain ATCC 33909 / DSM 639 / JCM 8929 / NBRC 15157 / NCIMB 11770): ctaB, Protoheme IX farnesyltransferase (Q4J8E4; by sequence model)
- Sulfurisphaera tokodaii (strain DSM 16993 / JCM 10545 / NBRC 100140 / 7) (Sulfolobus tokodaii): ctaB, Protoheme IX farnesyltransferase (Q970T4; by sequence model)
- Symbiobacterium thermophilum (strain DSM 24528 / JCM 14929 / IAM 14863 / T): ctaB, Protoheme IX farnesyltransferase (Q67ML5; by sequence model)
- Synechococcus elongatus (strain ATCC 33912 / PCC 7942 / FACHB-805) (Anacystis nidulans R2): ctaB, Protoheme IX farnesyltransferase (Q31JY9; by sequence model)
- Synechococcus sp. (strain ATCC 27144 / PCC 6301 / SAUG 1402/1) (Anacystis nidulans): ctaB, Protoheme IX farnesyltransferase (Q5N1X0; by sequence model)
- Synechococcus sp. (strain CC9311): ctaB, Protoheme IX farnesyltransferase (Q0I891; by sequence model)
- Synechococcus sp. (strain CC9605): ctaB, Protoheme IX farnesyltransferase (Q3ALZ8; by sequence model)
- Synechococcus sp. (strain CC9902): ctaB, Protoheme IX farnesyltransferase (Q3AV04; by sequence model)
- Synechococcus sp. (strain JA-2-3B'a(2-13)) (Cyanobacteria bacterium Yellowstone B-Prime): ctaB, Protoheme IX farnesyltransferase (Q2JNL3; by sequence model)
- Synechococcus sp. (strain JA-3-3Ab) (Cyanobacteria bacterium Yellowstone A-Prime): ctaB, Protoheme IX farnesyltransferase (Q2JQK9; by sequence model)
- Synechococcus sp. (strain RCC307): ctaB, Protoheme IX farnesyltransferase (A5GRR8; by sequence model)
- Synechococcus sp. (strain WH7803): ctaB, Protoheme IX farnesyltransferase (A5GMY0; by sequence model)
- Synechocystis sp. (strain ATCC 27184 / PCC 6803 / Kazusa): ctaB, Protoheme IX farnesyltransferase (Q79EF2; by sequence model)
- Teredinibacter turnerae (strain ATCC 39867 / T7901): cyoE, Protoheme IX farnesyltransferase (C5BKU5; by sequence model)
- Thermobifida fusca (strain YX): ctaB, Protoheme IX farnesyltransferase (Q47ND5; by sequence model)
- Thermofilum pendens (strain DSM 2475 / Hrk 5): ctaB, Protoheme IX farnesyltransferase (A1RZ10; by sequence model)
- Thermoplasma acidophilum (strain ATCC 25905 / DSM 1728 / JCM 9062 / NBRC 15155 / AMRC-C165): ctaB, Protoheme IX farnesyltransferase (Q9HL05; by sequence model)
- Thermoplasma volcanium (strain ATCC 51530 / DSM 4299 / JCM 9571 / NBRC 15438 / GSS1): ctaB, Protoheme IX farnesyltransferase (Q979K5; by sequence model)
- Thermosynechococcus vestitus (strain NIES-2133 / IAM M-273 / BP-1): ctaB, Protoheme IX farnesyltransferase (Q8DHQ2; by sequence model)
- Thermus thermophilus (strain ATCC 27634 / DSM 579 / HB8): ctaB, Protoheme IX farnesyltransferase (Q5SLI3)
- Thermus thermophilus (strain ATCC BAA-163 / DSM 7039 / HB27): ctaB, Protoheme IX farnesyltransferase (Q72H22)
- Thioalkalivibrio sulfidiphilus (strain HL-EbGR7): cyoE, Protoheme IX farnesyltransferase (B8GPF3; by sequence model)
- Thiobacillus denitrificans (strain ATCC 25259 / T1): ctaB, Protoheme IX farnesyltransferase (Q3SLW5; by sequence model)
- Trichodesmium erythraeum (strain IMS101): ctaB, Protoheme IX farnesyltransferase (Q114N4; by sequence model)
- Trichormus variabilis (strain ATCC 29413 / PCC 7937) (Anabaena variabilis): ctaB, Protoheme IX farnesyltransferase (Q3MFT6; by sequence model)
- Tropheryma whipplei (strain TW08/27) (Whipple's bacillus): ctaB, Protoheme IX farnesyltransferase (Q83NK0; by sequence model)
- Tropheryma whipplei (strain Twist) (Whipple's bacillus): ctaB, Protoheme IX farnesyltransferase (Q83GF8; by sequence model)
- Verminephrobacter eiseniae (strain EF01-2): ctaB, Protoheme IX farnesyltransferase (A1WHP5; by sequence model)
- Vesicomyosocius okutanii subsp. Calyptogena okutanii (strain HA): cyoE, Protoheme IX farnesyltransferase (A5CXZ0; by sequence model)
- Vibrio campbellii (strain ATCC BAA-1116): cyoE1, Protoheme IX farnesyltransferase 1 (A7N2M2; by sequence model); cyoE2, Protoheme IX farnesyltransferase 2 (A7N6I9; by sequence model)
- Vibrio parahaemolyticus serotype O3:K6 (strain RIMD 2210633): cyoE2, Protoheme IX farnesyltransferase 2 (Q87IH5; by sequence model); cyoE1, Protoheme IX farnesyltransferase 1 (Q87IR2; by sequence model)
- Vibrio vulnificus (strain CMCP6): cyoE, Protoheme IX farnesyltransferase (Q8D6H2; by sequence model)
- Vibrio vulnificus (strain YJ016): cyoE, Protoheme IX farnesyltransferase (Q7MDC8; by sequence model)
- Wigglesworthia glossinidia brevipalpis: cyoE, Protoheme IX farnesyltransferase (Q8D350; by sequence model)
- Wolbachia pipientis subsp. Culex pipiens (strain wPip): ctaB, Protoheme IX farnesyltransferase (B3CN58; by sequence model)
- Wolbachia pipientis wMel: ctaB, Protoheme IX farnesyltransferase (Q73I75; by sequence model)
- Wolbachia sp. subsp. Brugia malayi (strain TRS): ctaB, Protoheme IX farnesyltransferase (Q5GSX9; by sequence model)
- Wolbachia sp. subsp. Drosophila simulans (strain wRi): ctaB, Protoheme IX farnesyltransferase (C0R2X3; by sequence model)
- Xanthomonas campestris pv. campestris (strain 8004): cyoE, Protoheme IX farnesyltransferase (Q4UPT7; by sequence model)
- Xanthomonas campestris pv. campestris (strain ATCC 33913 / DSM 3586 / NCPPB 528 / LMG 568 / P 25): cyoE, Protoheme IX farnesyltransferase (Q8P487; by sequence model)
- Xanthomonas campestris pv. campestris (strain B100): cyoE, Protoheme IX farnesyltransferase (B0RXJ1; by sequence model)
- Xanthomonas citri pv. citri (strain 306): cyoE, Protoheme IX farnesyltransferase (Q8PFU4; by sequence model)
- Xanthomonas euvesicatoria pv. vesicatoria (strain 85-10) (Xanthomonas campestris pv. vesicatoria): cyoE, Protoheme IX farnesyltransferase (Q3BND5; by sequence model)
- Xanthomonas oryzae pv. oryzae (strain KACC10331 / KXO85): cyoE, Protoheme IX farnesyltransferase (Q5GV87; by sequence model)
- Xanthomonas oryzae pv. oryzae (strain MAFF 311018): cyoE, Protoheme IX farnesyltransferase (Q2NYG1; by sequence model)
- Xylella fastidiosa (strain 9a5c): cyoE, Protoheme IX farnesyltransferase (Q9PDL9; by sequence model)
- Xylella fastidiosa (strain Temecula1 / ATCC 700964): cyoE, Protoheme IX farnesyltransferase (Q87DT0; by sequence model)
- Yarrowia lipolytica (strain CLIB 122 / E 150) (Yeast) (Candida lipolytica): COX10, Protoheme IX farnesyltransferase, mitochondrial (Q6C0L2; by similarity)
- Yersinia enterocolitica serotype O:8 / biotype 1B (strain NCTC 13174 / 8081): cyoE, Protoheme IX farnesyltransferase (A1JNP6; by sequence model)
- Yersinia pestis: cyoE, Protoheme IX farnesyltransferase (Q0WCB5; by sequence model)
- Yersinia pestis (strain Pestoides F): cyoE, Protoheme IX farnesyltransferase (A4TPF3; by sequence model)
- Yersinia pestis bv. Antiqua (strain Antiqua): cyoE, Protoheme IX farnesyltransferase (Q1C4J8; by sequence model)
- Yersinia pestis bv. Antiqua (strain Nepal516): cyoE, Protoheme IX farnesyltransferase (Q1CL75; by sequence model)
- Yersinia pseudotuberculosis serotype I (strain IP32953): cyoE, Protoheme IX farnesyltransferase (Q66DU5; by sequence model)
- Yersinia pseudotuberculosis serotype O:1b (strain IP 31758): cyoE, Protoheme IX farnesyltransferase (A7FLD4; by sequence model)
- Yersinia pseudotuberculosis serotype O:3 (strain YPIII): cyoE, Protoheme IX farnesyltransferase (B1JHT2; by sequence model)

Literature: PMID:8078902, PMID:1336371, PMID:19204012, PMID:7968515, PMID:15491161
